# hypothetical protein (PA2209)

Organism: Pseudomonas aeruginosa PAO1
Location: Periplasmic

## Gene Ontology
Component: outer membrane-bounded periplasmic space